A lipid-related gene of Homo sapiens (LIPID MAPS Proteome Database).

Summary: The Golgi complex plays a key role in the sorting and modification of proteins exported from the endoplasmic reticulum. The protein encoded by this gene is involved in the maintenance of Golgi structure and function through its interaction with the integral membrane protein giantin. It may also be involved in the hormonal regulation of steroid formation. [provided by RefSeq, Jul 2008]
Function: Involved in the maintenance of Golgi structure by interacting with giantin, affecting protein transport between the endoplasmic reticulum and Golgi. Involved in hormone-induced steroid biosynthesis in testicular Leydig cells (By similarity).
Similarity: Contains 1 ACB (acyl-CoA-binding) domain.
Similarity: Contains 1 GOLD domain. {ECO
Subcellular Location: Golgi apparatus membrane ; Peripheral membrane protein ; Cytoplasmic side {ECO
Subunit: Interacts with the C-terminal cytoplasmic domain of giantin/GOLGB1. Interacts with PBR and PKA regulatory subunit RI- alpha. Does not interact with PKA regulatory subunit RI-beta nor PKA regulatory subunit RII-alpha (By similarity).
Tissue Specificity: Ubiquitous, with highest expression in testis and ovary.
GO function: fatty-acyl-CoA binding (IEA)
GO process: steroid biosynthetic process (IEA); transport (IEA)
GO component: Golgi apparatus (IDA); integral component of membrane (IEA); membrane (IDA); mitochondrion (IEA)
Domains: Acyl-CoA-binding protein, ACBP; Acyl-CoA-binding protein, ACBP, conserved site; FERM/acyl-CoA-binding protein, 3-helical bundle; GOLD

Together, these records describe ACBD3, acyl-CoA binding domain containing 3 (Homo sapiens).